Pathway: tRNA modification
Organism: Pseudomonas putida (strain W619)

Class: tRNA modification

Member: tRNA-cytidine(32) 2-sulfurtransferase, gene ttcA (PputW619_1203), UniProt B1J1K3, EC 2.8.1.-
  cytidine(32) in tRNA + S-sulfanyl-L-cysteinyl-[cysteine desulfurase] + AH2 + ATP => 2-thiocytidine(32) in tRNA + L-cysteinyl-[cysteine desulfurase] + A + AMP + diphosphate + H(+) [RHEA:57048]
  Cofactors: Mg(2+), [4Fe-4S] cluster
  Location: Cytoplasm
  Evidence for the pathway: by sequence model
